Organism: Symbiobacterium thermophilum (strain DSM 24528 / JCM 14929 / IAM 14863 / T)

Sub-pathway: deamido-NAD(+) from nicotinate D-ribonucleotide
Step 1 of 1: Probable nicotinate-nucleotide adenylyltransferase, gene nadD (STH434), UniProt Q67SC4, EC 2.7.7.18
  nicotinate beta-D-ribonucleotide + ATP + H(+) = deamido-NAD(+) + diphosphate [RHEA:22860]
  Evidence for the pathway: by sequence model

Pathway: NAD(+) biosynthesis (cofactor biosynthesis) in Symbiobacterium thermophilum (strain DSM 24528 / JCM 14929 / IAM 14863 / T).
